Reaction: dTDP-L-oleandrose + Avermectin B2a monosaccharide <-> dTDP + Avermectin B2a (SABIO-RK)
Pathways: Biosynthesis of 12-, 14- and 16-membered macrolides
KEGG Reaction: R06485